Relations between molecules in a Homo sapiens pathway from NCI Pathway Interaction Database.
Pathway Commons derived these pairs by rule from the database's reactions. Any PMIDs belong to those reactions, and may not test the pair.

cortisol affects GNAL, GNAS, GNB1, GNG2, MTG1 [PMID 16775153]; MAPK11, MAPK14, MAPK9 [PMID 11257496, 15846779]; MAPK8 [PMID 10974006, 11257496, 15846779].
Found in complexes with one another: GNAL, GNB1, GNG2 [PMID 7972043, 9238069, 10518015, 15782186, 16099817, 16221676 and 2 more].
Found in complexes with one another: GNAL, MTG1.
Found in complexes with one another: GNAS, GNB1, GNG2 [PMID 15782186, 25733868].
Found in complexes with one another: GNAS, MTG1.

Genes (9): GNAL, GNAS, GNB1, GNG2, MAPK11, MAPK14, MAPK8, MAPK9, MTG1
Small molecules (1): cortisol

Pathway: Rapid glucocorticoid signaling